tri-(2-chloroisopropyl)phosphate
Rattus norvegicus, Comparative Toxicogenomics Database, MeSH C072782

Effects on cell and tissue processes:
- tri-(2-chloroisopropyl)phosphate results in decreased lysine decarboxylase activity, in PC12 Cells (PMID 25264276)
- tri-(2-chloroisopropyl)phosphate results in decreased negative regulation of humoral immune response mediated by circulating immunoglobulin, in Antibody-Producing Cells (PMID 39908456)
- tri-(2-chloroisopropyl)phosphate affects T cell proliferation, in T-Lymphocytes (PMID 39908456)
